# S-Adenosylmethionine decarboxylase
Class: enzyme
Family: Decarboxylases
Genes: human AMD1; mouse Amd1; rat Amd1

Ligands:
1. sardomozide (inhibitor, inhibition, selective; pIC50 8.0; PMID 8340919)